# DPPA2 (developmental pluripotency associated 2)

Organism: Homo sapiens
Source: CollecTRI2
Regulator class: candidate transcription cofactor
Content: signed links from curated resources and from text mining of abstracts (ExTRI2); counts in brackets are statements of an increase or a decrease

Activated targets (5):
- PITX2 (paired like homeodomain 2): ExTRI2; PMID 21896782
- POU5F1 (POU class 5 homeobox 1): ExTRI2; PMID 19846433
- NANOG (Nanog homeobox): ExTRI2; PMID 19846433
- GATA4 (GATA binding protein 4): ExTRI2; PMID 21896782
- NKX2-5 (NK2 homeobox 5): ExTRI2; PMID 21896782

Targets with no sign in the literature, given a positive sign by the database's default rules (1):
- SMAD1 (SMAD family member 1): ExTRI2; PMID 30446626
